Ortholog: anaerobic magnesium-protoporphyrin IX monomethyl ester cyclase
KEGG ortholog K04034
Symbol: bchE
EC: 1.21.98.3

## Reactions catalysed
- Magnesium protoporphyrin monomethyl ester + S-Adenosyl-L-methionine + H2O <=> 13(1)-Hydroxy-magnesium-protoporphyrin IX 13-monomethyl ester + 5'-Deoxyadenosine + L-Methionine (R06268)
- 13(1)-Hydroxy-magnesium-protoporphyrin IX 13-monomethyl ester + S-Adenosyl-L-methionine <=> 13(1)-Oxo-magnesium-protoporphyrin IX 13-monomethyl ester + 5'-Deoxyadenosine + L-Methionine (R06269)
- 13(1)-Oxo-magnesium-protoporphyrin IX 13-monomethyl ester + S-Adenosyl-L-methionine <=> Divinylprotochlorophyllide + 5'-Deoxyadenosine + L-Methionine (R06270)

## Pathways
- Porphyrin metabolism (map00860)
- Metabolic pathways (map01100)
- Biosynthesis of secondary metabolites (map01110)

## Functional classification
- Enzymes > 1. Oxidoreductases > 1.21  Catalysing the reaction X-H + Y-H = X-Y > 1.21.98  With other, known, physiological acceptors > 1.21.98.3  anaerobic magnesium-protoporphyrin IX monomethyl ester cyclase

## Genes in model organisms
- Synechocystis sp. PCC 6803: bchE

## Cross-references
- COG: COG1032

## References
- Ouchane S et al. Aerobic and anaerobic Mg-protoporphyrin monomethyl ester cyclases in purple bacteria: a strategy adopted to bypass the repressive oxygen control system. J Biol Chem 279:6385-94 (2004) doi:10.1074/jbc.M309851200
